# [Heparan sulfate]-glucosamine
KEGG compound C17141

Properties
  Formula: (C26H40N2O33S4)n

Reactions
  3'-Phosphoadenylyl sulfate + [Heparan sulfate]-glucosamine <=> Adenosine 3',5'-bisphosphate + [Heparan sulfate]-N-sulfoglucosamine (R02122, EC 2.8.2.8)

Cross-references
  PubChem: 96023594
  ChEBI: 18137
